Organism: Arabidopsis thaliana
Source: AraCyc 15.0

Steps:
1. L-pentahomomethionine + 2 oxygen + 2 reduced [NADPH-hemoprotein reductase] => (E)-8-(methylthio)octanaldoxime + CO2 + 3 H2O + 2 oxidized [NADPH-hemoprotein reductase] (EC 1.14.14)
   enzyme: AT1G58260.1, encoded by AT1G58260.1; evidence: computational
   enzyme: AT1G79370.1, encoded by AT1G79370.1; evidence: computational
   enzyme: CYP79F2 pentahomomethionine monooxygenase, encoded by AT1G16400.1; Km L-pentahomomethionine 374 µM; located in endoplasmic reticulum; evidence: experimental, PMID 12609033
   enzyme: CYP79F1 pentahomomethionine monooxygenase, encoded by AT1G16410.1; Km L-pentahomomethionine 216 µM; located in endoplasmic reticulum; evidence: experimental, PMID 12609033
2. (E)-8-(methylthio)octanaldoxime + oxygen + a reduced [NADPH-hemoprotein reductase] => 1-aci-nitro-8-(methylsulfanyl)octane + H2O + an oxidized [NADPH-hemoprotein reductase]
   enzyme: CYP83A1 8-methylthiooctanaldoxime monooxygenase, encoded by AT4G13770.1; evidence: author statement, PMID 12970475
3. 1-aci-nitro-8-(methylsulfanyl)octane + glutathione => (E)-1-(glutathione-S-yl)-8-(methylthio)-octylhydroximate + H2O (spontaneous)
4. (E)-1-(glutathione-S-yl)-8-(methylthio)-octylhydroximate + H2O => (E)-1-(glycylcystein-S-yl)-8-(methylthio)-octylhydroximate + L-glutamate (EC 3.4.19)
   no enzyme is linked to this step in the database
5. (E)-1-(glycylcystein-S-yl)-8-(methylthio)-octylhydroximate + H2O => 8-(methylthio)octyl-thiohydroximate + L-seryl-glycine (EC 4.4.1)
   enzyme: alkylthiohydroximate C-S lyase, encoded by AT2G20610.1; evidence: experimental, PMID 14871316
   enzyme: (E)-1-(glycylcystein-S-yl)-8-(methylthio)-octylhydroximate C-S lyase, encoded by AT4G28420.2, AT2G24850.1, AT4G28410.1; evidence: computational
6. UDP-α-D-glucose + 8-(methylthio)octyl-thiohydroximate => H+ + 7-(methylthio)heptyldesulfoglucosinolate + UDP (EC 2.4.1.195)
   enzyme: UDP-glucose:thiohydroximate S-glucosyltransferase, encoded by AT1G24100.1; evidence: experimental, PMID 15584955
   enzyme: N-hydroxythioamide S-β-glucosyltransferase, encoded by UGT74F1 (AT2G43840.2); evidence: computational
7. 7-(methylthio)heptyldesulfoglucosinolate + 3'-phosphoadenylyl-sulfate => adenosine 3',5'-bisphosphate + H+ + 7-(methylthio)heptyl glucosinolate (EC 2.8.2)
   enzyme: 7-methylthioheptyldesulfoglucosinolate sulfotransferase, encoded by AtSOT17 (AT1G18590.1), AtSOT16 (AT1G74100.1), AtSOT18 (AT1G74090.1); evidence: experimental, PMID 19077143
8. 7-(methylthio)heptyl glucosinolate + oxygen + NADPH + H+ => 7-(methylsulfinyl)heptyl glucosinolate + H2O + NADP+ (EC 1.14.13)
   enzyme: 7-methylthioheptylglucosinolate S-oxygenase, encoded by AT5G07800.1, AT1G63390.1, GS-OX4 (AT1G62570.1), AT5G61290.1; evidence: computational
   enzyme: 7-methylthioheptylglucosinolate S-oxygenase, encoded by GS-OX2 (AT1G62540.1), GS-OX1 (AT1G65860.1), GS-OX3 (AT1G62560.1); evidence: experimental, PMID 18799661
   enzyme: monooxygenase, encoded by AT1G62620.1, AT1G63370.1, AT1G12130.1, AT1G12160.1, AT1G62600.1; evidence: computational
   enzyme: 7-(methylthio)heptylglucosinolate S-oxygenase, encoded by AT1G62540.2; evidence: computational

Genes (27): CYP79C2, CYP79C1, CYP79F2, CYP79F1, CYP83A1, SUR1, AT4G28420, TAT3, AT4G28410, UGT74B1, UGT74F1, SOT17, SOT16, SOT18, AT5G07800, AT1G63390, FMO GS-OX2, AT1G62620, FMO GS-OX1, AT1G63370, AT1G12130, AT1G12160, FMO GS-OX4, FMO GS-OX3, AT1G62600, AT5G61290, GGT4

This is the pathway glucosinolate biosynthesis from pentahomomethionine

Identifier: PWYQT-4474
Pathway class: Glucosinolate Biosynthesis
Linked pathways: 9-(methylthio)-2-oxononanoate -> aliphatic glucosinolate biosynthesis, side chain elongation cycle
Evidence: experimental
References: PMID 19483696, 20303821, 18799661

Summary:
Glucosinolates are nitrogen and sulfur containing secondary metabolites found mainly in the order Capparales, which includes crop plants such as oilseed rape, and the model plant Arabidopsis of the Brassicaceae family. Glucosinolates play an important role in plant defense. They also give the typical sharp taste and odor to many members of the Brassicaceae family such as mustard.

Glucosinolates are derived from amino acids including methionine, phenylalanine and tyrosine, or tryptophan and are grouped into aliphatic, aromatic, and indolic glucosinolates, respectively. Most of our knowledge on glucosinolate metabolism came from studies in Arabidopsis. Arabidopsis accumulates over 30 different glucosinolates, of which the majority are aliphatic glucosinolates derived from chain elongated methionine (range from homomethionine to hexahomomethionine) (compare aliphatic glucosinolate biosynthesis, side chain elongation cycle). The profile of these glucosinolates varies a lot among Arabidopsis ecotypes, a result of allelic variation of the genes involved in glucosinolate biosynthesis.

The conversion of aldoxime to thiohydroximate in glucosinolate biosynthesis involves the incorporation of reduced sulfur. Cysteine was previously suggested to be the sulfur-donor. Recent evidence indicates, however, glutathione is more likely to be the sulfur-donating molecule [PMID 19483696].
